MNXR159990: Short O-antigen polysaccharide consisting of 15 repeat units group O:4 to lipopolysaccharide ligase

Reaction: Extracellular lipopolysaccharide group O:XX with a short O antigen polysaccharide (MNXM1092148) + undecaprenyl diphosphate (MNXM1364680) = Periplasmic O antigen group O:XX polysaccharide with a short chain length (15 repeat units) (MNXM1092356) + Core oligosaccharide lipid A (MNXM47647)
Not balanced or not checked.
Compounds:
- Extracellular lipopolysaccharide group O:XX with a short O antigen polysaccharide (MNXM1092148; biggM:LPS4_ST)
- undecaprenyl diphosphate (MNXM1364680; chebi:53042), C55H92O7P2, charge 0, SMILES CC(C)=CCCC(C)=CCCC(C)=CCCC(C)=CCCC(C)=CCCC(C)=CCCC(C)=CCCC(C)=CCCC(C)=CCCC(C)=CCCC(C)=CCOP(=O)(O)OP(=O)(O)O
- Periplasmic O antigen group O:XX polysaccharide with a short chain length (15 repeat units) (MNXM1092356; biggM:OA4_ST)
- Core oligosaccharide lipid A (MNXM47647; biggM:colipa), C176H307N2O100P4, charge -7, SMILES CCCCCCCCCCCCCC(=O)OC(CCCCCCCCCCC)CC(=O)OC1C(NC(=O)CC(CCCCCCCCCCC)OC(=O)CCCCCCCCCCC)C(OCC2OC(OP(=O)([O-])O)C(NC(=O)CC(O)CCCCCCCCCCC)C(OC(=O)CC(O)CCCCCCCCCCC)C2O)OC(COC2(C(=O)[O-])CC(OC3(C(=O)[O-])CC(OC4(C(=O)[O-])CC(O)C(O)C(C(O)CO)O4)C(OC4OC(C)C(O)C(O)C4O)C(C(O)CO)O3)C(OC3OC(C(O)CO)C(OP(=O)([O-])O)C(OC4OC(C(O)COC5OC(C(O)CO)C(O)C(O)C5O)C(OP(=O)([O-])O)C(OC5OC(COC6OC(CO)C(O)C(O)C6O)C(O)C(OC6OC(CO)C(O)C(O)C6OC6OC(COC7OC(C(O)CO)C(O)C(O)C7O)C(O)C(O)C6O)C5O)C4O)C3O)C(C(O)CO)O2)C1OP(=O)([O-])O

The same reaction in each source database:
- BiGG OA4LST (Short O-antigen polysaccharide consisting of 15 repeat units group O:4 to lipopolysaccharide ligase): H+ + Undecaprenyl diphosphate + Extracellular lipopolysaccharide group O:XX with a short O antigen polysaccharide = Core oligosaccharide lipid A + Periplasmic O antigen group O:XX polysaccharide with a short chain length (15 repeat units)
